Caption: WSSV binds to the extracellular domain of pIgR to facilitate the endocytosis of virions into cells. CaM, working as bridge, interacts with the receptor and PH domain of AKT, and promotes AKT activation. Activated AKT then promotes the activation of mTORC1 pathway. mTORC1 further promotes viral DNA and protein synthesis by activating its downstream effectors, 4EBP1, S6K1, and S6K2, and finally promotes WSSV proliferation.
Paper: White spot syndrome virus directly activates mTORC1 signaling to facilitate its replication via polymeric immunoglobulin receptor-mediated infection in shrimp. Pan-Pan Hong, et al. PLoS Pathog. 2022 Sep;18(9):e1010808. PMC9481175, F8
Pathway figure: WSSV-mediated activation of the mTORC1 signaling pathway by the pIgR-CaM-AKT-mTORC1 signalling cascade
